neopentalenolactone (cpd23976) in ModelSEED biochemistry

formula C15H15O5, charge -1, mass 276.0; SMILES CC1=C[C@@]23C(C=C(C(=O)[O-])[C@@H]2CC(=O)O[C@]32CO2)C1C; InChIKey GHVCEFNVHLESTB-WHLHOXALSA-M

MetaCyc CPD-13639

Formed in:
- H2O [inside] + ATP [inside] + neopentalenolactone [inside] => ADP [inside] + Phosphate [inside] + H+ [inside] + neopentalenolactone [outside] (rxn18754, EC 3.6.3.44)